The proposed therapeutic mechanism of caspase-7 ablation in ADRP T17M RHO retinas
Caspase-7 ablation modulates UPR, reprograms TRAF2-JNK apoptosis and protects T17M rhodopsin mice from severe retinal degeneration. S Choudhury, et al. Cell Death Dis. 2013 Mar;4(3):e528. PMC3613823, Figure 8

The proposed therapeutic mechanism of caspase-7 ablation in ADRP T17M RHO retinas. Upper: the expression of mutant T17M RHO protein in ADRP photoreceptors leads to the activation of the ER stress response (1, Kunte et al.), upregulation of mTOR, inhibition of pAkt and consequently upregulation of IRE1–JNK apoptosis (2, Kato et al. and and ). In addition, the Hif1a protein () is upregulated, perhaps resulting in activation of the PERK pathway through translational regulation of ATF4 (3, Blais et al.), and TNFa is increased in T17M RHO retinas (). The activated ER stress response leads to recruitment of TRAF2 and consequently, upregulation of the cleaved caspase-12 protein (4, Yoneda et al. and and ), which is known to precede caspase-7 cleavage during apoptosis. Bottom: caspase-7 ablation in photoreceptors expressing the T17M RHO protein leads to a reprogramming of the ER stress response and downregulation of apoptosis. Two ways for regulation of apoptosis are proposed. I: The first is associated with reprogramming UPR-induced gene and protein expression. Caspase-7 ablation mitigates ER stress response modulating the ER stress-induced gene and protein expression ( and ). This results in downregulation of mTOR and consequently, activated Akt protein ( and ). Activated AKT in turn inhibits the TRAF2-JNK apoptosis (). Independently, the downregulation of mTor could occur through inhibition of HIF1 (5, Wilson and Hay) that in turn could be downregulated either by caspase-7 ablation ( and ) or by PERK signaling (6, Papadakis et al.). II: Diminishing of TRAF2- JNK apoptosis could also result from the downregulation of TNFa and PARP1. Ablation of caspase-7 deactivates the PARP protein (7, Boucher et al. and ) that has been shown to reduce TNFa (8, Garcia et al. and ). TNFa has been demonstrated to reduce the JNK-dependent apoptosis through TNFTNFR1- TRADD-TRAF2-RIP-TAK1-IKK signaling (9, Jackson-Bernitsas et al. and )

Automatic matches of the figure's words to Homo sapiens gene names (unchecked): RHO, MTOR, ATF6, ATF4, HIF1A, F8
